Protein: PRKAR2A (protein kinase cAMP-dependent type II regulatory subunit alpha)
Species: Homo sapiens
Database: PhosphoSitePlus regulatory sites
Protein type: Protein kinase, regulatory subunit
UniProt: P13861

Modified sites with a known effect (1):
- S78 phosphorylation: VADAKGDsESEEDED | process: carcinogenesis, induced | PMID 36114575
